Text mining of the figure suggests these Homo sapiens genes: ATM, PIN1, PIN4

Caption: DSBs induce IPT3 and IPT5 in shoots and CYP735A2 and LOG7 in roots through the ATM-SOG1 pathway. Around the transition zone, conversion from iP- to trans-zeatin–type cytokinins and the final activation step of cytokinin biosynthesis are enhanced, resulting in an increase of active cytokinins. Elevated cytokinin signaling up-regulates SHY2 and suppresses PIN1, PIN3, and PIN4 expression, thereby inhibiting downward auxin flow and reducing the auxin level in the meristematic zone. This leads to G2 arrest of dividing cells and stem cell death. Increased cytokinin signaling also up-regulates CCS52A1 around the boundary between the meristematic zone and the transition zone and promotes degradation of mitotic cyclins, triggering an early onset of endoreplication. The combinatorial effect of G2 arrest and an early transition from cell division to endoreplication causes meristem size reduction. TZ, transition zone; MZ, meristematic zone.
Paper: Alterations in hormonal signals spatially coordinate distinct responses to DNA double-strand breaks in Arabidopsis roots. Naoki Takahashi, et al. Sci Adv. 2021 Jun;7(25):eabg0993. PMC8208723, F10
Pathway figure: Root meristem size reduction and stem cell death in response to DSBs
